Reactions with no subsystem in Yarrowia lipolytica (part 3 of 7)
Subsystem of Loira2012_MetabolicNetwork_Y.lipolytica (BioModels MODEL1111190000), a genome-scale metabolic model of Yarrowia lipolytica. It holds 1296 reactions and 631 genes.

339. adenine phosphoribosyltransferase
   PRPP + adenine <=> AMP + pyrophosphate  (cytoplasm)
   Genes: YALI0D05797g

340. purine-nucleoside phosphorylase (adenosine)
   adenosine + phosphate <=> adenine + alpha-D-ribose 1-phosphate  (cytoplasm)
   Genes: YALI0F30129g

341. phosphopentomutase
   alpha-D-ribose 1-phosphate <=> ribose-5-phosphate  (cytoplasm)
   Genes: YALI0E02090g

342. ribose-5-phosphate isomerase
   ribose-5-phosphate <=> D-ribulose 5-phosphate  (cytoplasm)
   Genes: YALI0B06941g

343. ribulose 5-phosphate 3-epimerase
   D-ribulose 5-phosphate <=> D-xylulose 5-phosphate  (cytoplasm)
   Genes: YALI0C11880g

344. thiazole phosphate synthesis (xylulose 5-phosphate)
   D-xylulose 5-phosphate + L-glycine + H+ + L-cysteine + O-acetyl-L-homoserine => 4-methyl-5-(2-phosphonooxyethyl)thiazole + acetate + ammonium + CO2 + gamma-aminobutyrate + pyruvate + 3 H2O  (cytoplasm)

345. pyruvate decarboxylase
   H+ + pyruvate => acetaldehyde + CO2  (cytoplasm)
   Genes: YALI0D10131g

346. acetaldehyde condensation
   2 acetaldehyde => (R)-acetoin  (cytoplasm)
   Genes: YALI0D10131g

347. alcohol dehydrogenase (ethanol)
   ethanol + NAD <=> acetaldehyde + H+ + NADH  (cytoplasm)
   Genes: YALI0F09603g or YALI0E15818g or YALI0D25630g or YALI0A16379g or YALI0E07766g or YALI0E17787g or YALI0A15147g

348. pyruvate decarboxylase (acetoin-forming)
   acetaldehyde + H+ + pyruvate => (R)-acetoin + CO2  (cytoplasm)
   Genes: YALI0D10131g

349. transketolase
   ribose-5-phosphate + D-xylulose 5-phosphate <=> glyceraldehyde 3-phosphate + sedoheptulose 7-phosphate  (cytoplasm)
   Genes: YALI0E06479g

350. triose-phosphate isomerase
   dihydroxyacetone phosphate <=> glyceraldehyde 3-phosphate  (cytoplasm)
   Genes: YALI0F05214g

351. phosphofructokinase (s7p)
   ATP + sedoheptulose 7-phosphate => ADP + H+ + sedoheptulose 1,7-bisphosphate  (cytoplasm)
   Genes: YALI0D16357g

352. thiazole phosphate synthesis (ribose 5-phosphate)
   ribose-5-phosphate + L-glycine + H+ + L-cysteine + O-acetyl-L-homoserine => 4-methyl-5-(2-phosphonooxyethyl)thiazole + acetate + ammonium + CO2 + gamma-aminobutyrate + pyruvate + 3 H2O  (cytoplasm)

353. yUMP synthetase
   ribose-5-phosphate + uracil <=> pseudouridine 5'-phosphate + H2O  (cytoplasm)
   Genes: YALI0F18216g or YALI0D25234g or YALI0C12749g

354. phosphoribosylpyrophosphate synthetase
   ribose-5-phosphate + ATP <=> PRPP + AMP + H+  (cytoplasm)
   Genes: (YALI0B13552g and YALI0F25047g) or (YALI0B00836g and YALI0E32351g)

355. ATP phosphoribosyltransferase
   PRPP + ATP => 5-phosphoribosyl-ATP + pyrophosphate  (cytoplasm)
   Genes: YALI0C05170g

356. phosphoribosyl-ATP pyrophosphatase
   5-phosphoribosyl-ATP + H2O => 1-(5-phosphoribosyl)-5'-AMP + pyrophosphate + H+  (cytoplasm)
   Genes: YALI0A15950g

357. phosphoribosyl-AMP cyclohydrolase
   1-(5-phosphoribosyl)-5'-AMP + H2O => 1-(5-phospho-D-ribosyl)-5-[(5-phospho-D-ribosylamino)methylideneamino]imidazole-4-carboxamide  (cytoplasm)
   Genes: YALI0A15950g

358. 1-(5-phosphoribosyl)-5-[(5-phosphoribosylamino)methylideneamino)imidazole-4-carboxamide isomerase
   1-(5-phospho-D-ribosyl)-5-[(5-phospho-D-ribosylamino)methylideneamino]imidazole-4-carboxamide => 5-[(5-phospho-1-deoxy-D-ribulos-1-ylamino)methylideneamino]-1-(5-phospho-D-ribosyl)imidazole-4-carboxamide  (cytoplasm)
   Genes: YALI0F05192g

359. Imidazole-glycerol-3-phosphate synthase
   5-[(5-phospho-1-deoxy-D-ribulos-1-ylamino)methylideneamino]-1-(5-phospho-D-ribosyl)imidazole-4-carboxamide + L-glutamine => AICAR + D-erythro-1-(imidazol-4-yl)glycerol 3-phosphate + H+ + L-glutamate  (cytoplasm)
   Genes: YALI0C07128g

360. imidazoleglycerol-phosphate dehydratase
   D-erythro-1-(imidazol-4-yl)glycerol 3-phosphate => 3-(imidazol-4-yl)-2-oxopropyl dihydrogen phosphate + H2O  (cytoplasm)
   Genes: YALI0E33957g

361. phosphoribosylpyrophosphate amidotransferase
   PRPP + L-glutamine + H2O => 5-phosphoribosylamine + pyrophosphate + L-glutamate  (cytoplasm)
   Genes: YALI0B15304g

362. phosphoribosylglycinamidine synthetase
   5-phosphoribosylamine + ATP + L-glycine <=> ADP + H+ + 5-phospho-ribosyl-glycineamide + phosphate  (cytoplasm)
   Genes: YALI0F21010g

363. guanine phosphoribosyltransferase
   PRPP + guanine <=> pyrophosphate + GMP  (cytoplasm)
   Genes: YALI0E16753g

364. 5'-nucleotidase (GMP)
   GMP + H2O => guanosine + phosphate  (cytoplasm)

365. gnnuc
   guanosine + H2O => D-ribose + guanine  (cytoplasm)
   Genes: YALI0F03597g

366. ribokinase
   ATP + D-ribose => ADP + ribose-5-phosphate + H+  (cytoplasm)
   Genes: YALI0B14927g

367. guanine deaminase
   guanine + H+ + H2O => 9H-xanthine + ammonium  (cytoplasm)
   Genes: YALI0E25740g

368. purine-nucleoside phosphorylase (Xanthosine)
   phosphate + xanthosine <=> 9H-xanthine + alpha-D-ribose 1-phosphate  (cytoplasm)
   Genes: YALI0F30129g

369. xanthine phosphoribosyltransferase
   PRPP + 9H-xanthine => xanthosine-5-phosphate + pyrophosphate  (cytoplasm)
   Genes: YALI0E16753g

370. 5'-nucleotidase (XMP)
   xanthosine-5-phosphate + H2O => phosphate + xanthosine  (cytoplasm)

371. GMP synthase
   xanthosine-5-phosphate + ATP + L-glutamine + H2O => AMP + pyrophosphate + GMP + 2 H+ + L-glutamate  (cytoplasm)
   Genes: YALI0B16104g

372. guanylate kinase
   ATP + GMP <=> ADP + GDP  (cytoplasm)
   Genes: YALI0C16434g

373. guanylate kinase (GMP:dATP)
   dATP + GMP <=> dADP + GDP  (cytoplasm)
   Genes: YALI0C16434g

374. deoxyadenylate kinase
   ATP + dAMP <=> ADP + dADP  (cytoplasm)

375. nucleoside diphosphate kinase
   ATP + dADP <=> ADP + dATP  (cytoplasm)
   Genes: YALI0F09229g

376. ribonucleotide reductase
   ADP + TRX1 <=> dADP + H2O + YLR043C disulphide  (cytoplasm)
   Genes: (YALI0F31735g or YALI0B03630g) and YALI0F01496g

377. thioredoxin reductase (NADPH)
   H+ + NADPH + YLR043C disulphide => NADP(+) + TRX1  (cytoplasm)
   Genes: YALI0D27126g and YALI0F01496g

378. hydrogen peroxide reductase (thioredoxin)
   hydrogen peroxide + TRX1 => 2 H2O + YLR043C disulphide  (cytoplasm)
   Genes: YALI0B15125g and YALI0F01496g

379. ribonucleotide reductase
   CDP + TRX1 <=> dCDP + H2O + YLR043C disulphide  (cytoplasm)
   Genes: (YALI0F31735g or YALI0B03630g) and YALI0F01496g

380. cytidylate kinase (dCMP)
   ATP + dCMP <=> ADP + dCDP  (cytoplasm)

381. nucleoside diphosphate kinase
   ATP + dCDP <=> ADP + dCTP  (cytoplasm)
   Genes: YALI0F09229g

382. dCTP deaminase
   dCTP + H+ + H2O => ammonium + dUTP  (cytoplasm)
   Genes: YALI0C23210g

383. dUTP diphosphatase
   dUTP + H2O => pyrophosphate + dUMP + H+  (cytoplasm)
   Genes: YALI0F19448g

384. 5'-nucleotidase (dUMP)
   dUMP + H2O => 2'-deoxyuridine + phosphate  (cytoplasm)

385. deoxyuridine kinase (ATP:deoxyuridine)
   2'-deoxyuridine + ATP => ADP + dUMP + H+  (cytoplasm)

386. dCMP deaminase
   dCMP + H+ + H2O <=> ammonium + dUMP  (cytoplasm)
   Genes: YALI0C23210g

387. thymidylate synthase
   5,10-methylenetetrahydrofolate(2-) + dUMP => dihydrofolic acid + dTMP  (cytoplasm)
   Genes: YALI0C10901g

388. 5'-nucleotidase (dTMP)
   dTMP + H2O => phosphate + thymidine  (cytoplasm)

389. thymidine kinase (ATP:thymidine)
   ATP + thymidine => ADP + dTMP + H+  (cytoplasm)

390. dTMP kinase
   ATP + dTMP <=> ADP + dTDP  (cytoplasm)
   Genes: YALI0C13354g

391. nucleoside diphosphate kinase
   ATP + dTDP <=> ADP + dTTP  (cytoplasm)
   Genes: YALI0F09229g

392. ribonucleotide reductase
   TDP + TRX1 <=> dTDP + H2O + YLR043C disulphide  (cytoplasm)
   Genes: (YALI0F31735g or YALI0B03630g) and YALI0F01496g

393. ribonucleotide reductase
   GDP + TRX1 <=> dGDP + H2O + YLR043C disulphide  (cytoplasm)
   Genes: (YALI0F31735g or YALI0B03630g) and YALI0F01496g

394. deoxyguanylate kinase (dGMP:ATP)
   ATP + dGMP <=> ADP + dGDP  (cytoplasm)
   Genes: YALI0C16434g

395. nucleoside-diphosphatase (dGDP)
   dGDP + H2O => dGMP + H+ + phosphate  (cytoplasm)

396. 5'-nucleotidase (dGMP)
   dGMP + H2O => 2'-deoxyguanosine + phosphate  (cytoplasm)

397. nucleoside diphosphate kinase
   ATP + dGDP <=> ADP + dGTP  (cytoplasm)
   Genes: YALI0F09229g

398. nucleoside-triphosphatase (dGTP)
   dGTP + H2O => dGDP + H+ + phosphate  (cytoplasm)

399. uridylate kinase (dUMP)
   ATP + dUMP <=> ADP + dUDP  (cytoplasm)
   Genes: YALI0F09339g

400. phosphoadenylyl-sulfate reductase (thioredoxin)
   3'-phospho-5'-adenylyl sulfate + TRX1 => adenosine 3',5'-bismonophosphate + 2 H+ + sulphite + YLR043C disulphide  (cytoplasm)
   Genes: YALI0F01496g and YALI0B08140g

401. 3',5'-bisphosphate nucleotidase
   adenosine 3',5'-bismonophosphate + H2O => AMP + phosphate  (cytoplasm)
   Genes: YALI0F27665g

402. ribonucleoside-triphosphate reductase (ATP)
   ATP + TRX1 => dATP + H2O + YLR043C disulphide  (cytoplasm)
   Genes: YALI0F01496g

403. ribonucleoside-triphosphate reductase (CTP)
   CTP + TRX1 => dCTP + H2O + YLR043C disulphide  (cytoplasm)
   Genes: YALI0F01496g

404. ribonucleoside-triphosphate reductase (GTP)
   GTP + TRX1 => dGTP + H2O + YLR043C disulphide  (cytoplasm)
   Genes: YALI0F01496g

405. ribonucleoside-triphosphate reductase (UTP)
   UTP + TRX1 => dUTP + H2O + YLR043C disulphide  (cytoplasm)
   Genes: YALI0F01496g

406. IMP dehydrogenase
   IMP + NAD + H2O <=> xanthosine-5-phosphate + H+ + NADH  (cytoplasm)
   Genes: YALI0D21530g

407. purine-nucleoside phosphorylase
   N-ribosylnicotinamide + phosphate <=> alpha-D-ribose 1-phosphate + H+ + nicotinamide  (cytoplasm)
   Genes: YALI0F03597g and YALI0B13420g and YALI0F30129g

408. purine-nucleoside phosphorylase (Guanosine)
   guanosine + phosphate <=> alpha-D-ribose 1-phosphate + guanine  (cytoplasm)
   Genes: YALI0F30129g

409. purine-nucleoside phosphorylase (inosine)
   inosine + phosphate <=> alpha-D-ribose 1-phosphate + hypoxanthine  (cytoplasm)
   Genes: YALI0F30129g

410. pyrimidine-nucleoside phosphorylase (uracil)
   phosphate + uridine <=> alpha-D-ribose 1-phosphate + uracil  (cytoplasm)

411. uracil phosphoribosyltransferase
   PRPP + uracil <=> pyrophosphate + UMP  (cytoplasm)
   Genes: YALI0F31273g

412. 5'-nucleotidase (UMP)
   UMP + H2O => phosphate + uridine  (cytoplasm)
   Genes: YALI0F26785g

413. uridine kinase (ATP:uridine)
   ATP + uridine => ADP + H+ + UMP  (cytoplasm)
   Genes: YALI0E31009g

414. UMP kinase
   ATP + UMP <=> ADP + UDP  (cytoplasm)
   Genes: YALI0F09339g

415. uridine kinase (GTP:uridine)
   GTP + uridine => GDP + H+ + UMP  (cytoplasm)
   Genes: YALI0E31009g

416. nicotinamidase
   nicotinamide + H2O <=> ammonium + nicotinate  (cytoplasm)
   Genes: YALI0A21153g

417. NAPRtase
   PRPP + H+ + nicotinate => pyrophosphate + nicotinic acid D-ribonucleotide  (cytoplasm)
   Genes: YALI0B00220g

418. nicotinate-nucleotide adenylyltransferase
   ATP + H+ + nicotinic acid D-ribonucleotide => deamido-NAD(+) + pyrophosphate  (cytoplasm)
   Genes: YALI0E25652g

419. NAD synthase (nh3)
   ammonium + ATP + deamido-NAD(+) => AMP + pyrophosphate + H+ + NAD  (cytoplasm)
   Genes: YALI0A20108g

420. nicotinamide N-methyltransferase
   nicotinamide + S-adenosyl-L-methionine => 1-methylnicotinamide + S-adenosyl-L-homocysteine  (cytoplasm)
   Genes: YALI0A09636g

421. adenosylhomocysteinase
   S-adenosyl-L-homocysteine + H2O => adenosine + L-homocysteine  (cytoplasm)
   Genes: YALI0F11759g

422. adenosine hydrolase
   adenosine + H2O => adenine + D-ribose  (cytoplasm)
   Genes: YALI0F03597g

423. adenosine kinase
   adenosine + ATP => ADP + AMP + H+  (cytoplasm)
   Genes: YALI0F23463g

424. homocysteine S-methyltransferase
   L-homocysteine + S-adenosyl-L-methionine => H+ + L-methionine + S-adenosyl-L-homocysteine  (cytoplasm)
   Genes: YALI0F25641g

425. methionine synthase
   5-methyltetrahydrofolate(2-) + L-homocysteine => THF + H+ + L-methionine  (cytoplasm)
   Genes: YALI0E12683g

426. guanosine kinase
   ATP + guanosine => ADP + GMP + H+  (cytoplasm)

427. nicotinate-nucleotide diphosphorylase (carboxylating)
   PRPP + 2 H+ + quinolinate(2-) => CO2 + pyrophosphate + nicotinic acid D-ribonucleotide  (cytoplasm)
   Genes: YALI0E07073g

428. orotate phosphoribosyltransferase
   pyrophosphate + orotidine 5'-(dihydrogen phosphate) <=> PRPP + orotate  (cytoplasm)
   Genes: YALI0F21527g

429. 5-methylthioribose-1-phosphate isomerase
   S-methyl-5-thio-alpha-D-ribose 1-phosphate <=> S-methyl-5-thio-D-ribulose 1-phosphate  (cytoplasm)

430. 5-methylthio-5-deoxy-D-ribulose 1-phosphate dehydratase
   S-methyl-5-thio-D-ribulose 1-phosphate => 5-(methylsulfanyl)-2,3-dioxopentyl phosphate + H2O  (cytoplasm)

431. 2,3-diketo-5-methylthio-1-phosphopentane degradation reaction
   5-(methylsulfanyl)-2,3-dioxopentyl phosphate + 3 H2O => 4-methylthio-2-oxobutanoate + formate + 6 H+ + phosphate  (cytoplasm)
   Genes: YALI0D16797g and YALI0A14498g

432. spermidine acetyltransferase
   acetyl-CoA + spermidine => CoA + H+ + N(1)-acetylspermidine  (cytoplasm)

433. spermine synthase
   S-adenosylmethioninamine + spermidine => 5'-S-methyl-5'-thioadenosine + H+ + spermine  (cytoplasm)
   Genes: YALI0E04763g

434. poylamine oxidase
   oxygen + spermine + H2O => 3-aminopropanal + hydrogen peroxide + spermidine  (cytoplasm)
   Genes: YALI0B23430g

435. adenosylmethionine-8-amino-7-oxononanoate transaminase
   8-amino-7-oxononanoate + S-adenosyl-L-methionine <=> 7,8-diaminononanoate + S-adenosyl-4-methylthio-2-oxobutanoate  (cytoplasm)
   Genes: YALI0A08734g or YALI0C05709g

436. dethiobiotin synthase
   7,8-diaminononanoate + ATP + CO2 <=> ADP + dethiobiotin + 3 H+ + phosphate  (cytoplasm)
   Genes: YALIUNK1

437. biotin synthase
   dethiobiotin + polysulphur <=> biotin + 2 H+  (cytoplasm)
   Genes: YALI0D15400g

438. biotin-[acetyl-CoA-carboxylase] ligase
   ATP + biotin + H+ => biotinyl-5'-AMP + pyrophosphate  (cytoplasm)
   Genes: YALI0E30591g

439. cholestenol delta-isomerase, lumped reaction
   oxygen + S-adenosyl-L-methionine + zymosterol => ergosta-5,7,22,24(28)-tetraen-3beta-ol + H+ + S-adenosyl-L-homocysteine + 2 H2O  (cytoplasm)

440. lipid production
   0.001531 1-phosphatidyl-1D-myo-inositol + 5.6e-05 14-demethyllanosterol + 9.6e-05 episterol + 0.000125 ergosta-5,7,22,24(28)-tetraen-3beta-ol + 0.005603 ergosterol + 0.000812 ergosterol ester + 0.000206 fatty acid + 0.000114 fecosterol + 3.2e-05 lanosterol + 0.000373 phosphatidyl-L-serine + 0.002884 phosphatidylcholine + 0.000697 phosphatidylethanolamine + 0.000781 triglyceride + 1.5e-05 zymosterol => lipid  (cytoplasm)

441. diphthine synthase
   2-(3-amino-3-carboxypropyl)-L-histidine + S-adenosyl-L-methionine => 2-[3-carboxy-3-(methylammonio)propyl]-L-histidine + H+ + S-adenosyl-L-homocysteine  (cytoplasm)
   Genes: YALI0F17138g

442. hnRNP arginine N-methyltransferase
   L-histidine + S-adenosyl-L-methionine => H+ + N(pros)-methyl-L-histidine + S-adenosyl-L-homocysteine  (cytoplasm)
   Genes: YALI0E18282g

443. S-adenosyl-methionine delta-24-sterol-c-methyltransferase
   S-adenosyl-L-methionine + zymosterol => fecosterol + H+ + S-adenosyl-L-homocysteine  (cytoplasm)
   Genes: YALI0F08701g

444. C-8 sterol isomerase
   fecosterol => episterol  (cytoplasm)
   Genes: YALI0B17204g or YALI0E32065g

445. C-5 sterol desaturase
   episterol + H+ + NADPH + oxygen => ergosta-5,7,24(28)-trien-3beta-ol + NADP(+) + 2 H2O  (cytoplasm)
   Genes: YALI0D20878g

446. C-22 sterol desaturase (NAD)
   ergosta-5,7,24(28)-trien-3beta-ol + H+ + NADH + oxygen => ergosta-5,7,22,24(28)-tetraen-3beta-ol + NAD + 2 H2O  (cytoplasm)
   Genes: (YALI0D11330g or YALI0D04983g) and YALI0A18062g and YALI0D12122g

447. C-22 sterol desaturase (NADP)
   ergosta-5,7,24(28)-trien-3beta-ol + H+ + NADPH + oxygen => ergosta-5,7,22,24(28)-tetraen-3beta-ol + NADP(+) + 2 H2O  (cytoplasm)
   Genes: YALI0D04422g and YALI0A18062g

448. uroporphyrinogen methyltransferase
   2 S-adenosyl-L-methionine + uroporphyrinogen III => H+ + precorrin-2 + 2 S-adenosyl-L-homocysteine  (cytoplasm)
   Genes: YALI0A01133g

449. cystathionine g-lyase
   L-cystathionine + H2O => 2-oxobutanoate + ammonium + L-cysteine  (cytoplasm)
   Genes: YALI0F05874g

450. cystathionine gamma-synthase
   L-cysteine + O-acetyl-L-homoserine => acetate + H+ + L-cystathionine  (cytoplasm)
   Genes: YALI0D17402g

451. O-succinylhomoserine lyase (L-cysteine)
   L-cysteine + O-succinyl-L-homoserine => H+ + L-cystathionine + succinate  (cytoplasm)

452. L-serine deaminase
   L-serine => ammonium + pyruvate  (cytoplasm)
   Genes: YALI0E10307g

453. serine O-acetyltransferase
   acetyl-CoA + L-serine => CoA + O-acetyl-L-serine  (cytoplasm)

454. histidinol-phosphatase
   L-histidinol phosphate + H2O => L-histidinol + phosphate  (cytoplasm)
   Genes: YALI0E05049g

455. histidinol dehydrogenase
   L-histidinol + 2 NAD + H2O => 3 H+ + L-histidine + 2 NADH  (cytoplasm)
   Genes: YALI0A15950g

456. glycerol-3-phosphate dehydrogenase (NAD)
   dihydroxyacetone phosphate + H+ + NADH => NAD + glycerol 3-phosphate  (cytoplasm)
   Genes: YALI0B02948g

457. methylglyoxal synthase
   dihydroxyacetone phosphate => methylglyoxal + phosphate  (cytoplasm)

458. L-lactaldehyde:NADP+ 1-oxidoreductase
   H+ + methylglyoxal + NADPH => (S)-lactaldehyde + NADP(+)  (cytoplasm)
   Genes: YALI0F24937g or YALI0D07062g or YALI0C00319g or YALI0F18590g or YALI0D12386g or YALI0B08052g or YALI0F09097g or YALI0C20251g or YALI0D08778g or YALI0D11616g or YALI0E18348g or YALI0F06974g or YALI0B21780g or YALI0D04092g or YALI0A15906g or YALI0C13508g or YALI0C09119g or YALI0D07634g or YALI0B07117g or YALI0B15268g or YALI0A19910g

459. lactaldehyde dehydrogenase
   (S)-lactaldehyde + NAD + H2O => (S)-lactate + 2 H+ + NADH  (cytoplasm)

460. quinolinate synthase
   dihydroxyacetone phosphate + iminoaspartic acid => phosphate + quinolinate(2-) + 2 H2O  (cytoplasm)

461. L-tryptophan:oxygen 2,3-oxidoreductase (decyclizing)
   L-tryptophan + oxygen => N-formyl-L-kynurenine  (cytoplasm)
   Genes: YALI0F26455g

462. N-formyl-L-kynurenine amidohydrolase
   N-formyl-L-kynurenine + H2O => formate + H+ + L-kynurenine  (cytoplasm)
   Genes: YALI0E28787g

463. kynureninase
   L-kynurenine + H2O => anthranilate + H+ + L-alanine  (cytoplasm)
   Genes: YALI0B22902g

464. 8-amino-7-oxononanoate synthase
   L-alanine + pimeloyl-CoA <=> 8-amino-7-oxononanoate + CO2 + CoA + 4 H+  (cytoplasm)

465. alanine glyoxylate aminotransferase
   glyoxylate + L-alanine => L-glycine + pyruvate  (cytoplasm)
   Genes: YALI0E16643g

466. kynurenine 3-monooxygenase
   H+ + L-kynurenine + NADPH + oxygen => 3-hydroxy-L-kynurenine + NADP(+) + H2O  (cytoplasm)
   Genes: YALI0D09867g

467. 3-hydroxy-L-kynurenine hydrolase
   3-hydroxy-L-kynurenine + H2O => 3-hydroxyanthranilate + L-alanine  (cytoplasm)
   Genes: YALI0B22902g

468. 3-hydroxyanthranilate 3,4-dioxygenase
   3-hydroxyanthranilate + oxygen => 2-amino-3-(3-oxoprop-1-enyl)but-2-enedioate + H+  (cytoplasm)
   Genes: YALI0B02852g

469. quinolinate synthase
   2-amino-3-(3-oxoprop-1-enyl)but-2-enedioate => H+ + quinolinate(2-) + H2O  (cytoplasm)

470. chorismate mutase
   chorismate(2-) => prephenate(2-)  (cytoplasm)
   Genes: YALI0E17479g

471. prephenate dehydratase
   H+ + prephenate(2-) => CO2 + keto-phenylpyruvate + H2O  (cytoplasm)
   Genes: YALI0B17336g

472. prephenate dehydrogenase
   NAD + prephenate(2-) => 3-(4-hydroxyphenyl)pyruvate + CO2 + NADH  (cytoplasm)

473. chorismate pyruvate lyase
   chorismate(2-) => 4-hydroxybenzoate + pyruvate  (cytoplasm)

474. CAAX farnesyltransferase
   4-hydroxybenzoate + nonaprenyl diphosphate <=> pyrophosphate + 2 H+ + nonaprenyl 4-hydroxybenzoate  (cytoplasm)
   Genes: YALI0D14762g and YALI0B16126g

475. enolase
   2-phospho-D-glyceric acid <=> phosphoenolpyruvate + H2O  (cytoplasm)
   Genes: YALI0F16819g

476. pyruvate kinase
   ADP + H+ + phosphoenolpyruvate => ATP + pyruvate  (cytoplasm)
   Genes: YALI0F09185g

477. asparagine synthase (glutamine-hydrolysing)
   ATP + L-aspartate + L-glutamine + H2O => AMP + pyrophosphate + H+ + L-asparagine + L-glutamate  (cytoplasm)
   Genes: YALI0A13387g

478. carbamoyl-phosphate synthase (glutamine-hydrolysing)
   2 ATP + bicarbonate + L-glutamine + H2O => 2 ADP + carbamoyl phosphate + 2 H+ + L-glutamate + phosphate  (cytoplasm)
   Genes: (YALI0C23969g or YALI0E09493g) and (YALI0D07370g or YALI0E09493g)

479. aspartate carbamoyltransferase
   carbamoyl phosphate + L-aspartate => H+ + N-carbamoyl-L-aspartate + phosphate  (cytoplasm)
   Genes: YALI0E09493g

480. dihydroorotase
   (S)-dihydroorotate + H2O <=> H+ + N-carbamoyl-L-aspartate  (cytoplasm)
   Genes: YALI0F22781g

481. ornithine carbamoyltransferase
   carbamoyl phosphate + ornithine => H+ + L-citrulline + phosphate  (cytoplasm)
   Genes: YALI0D14894g

482. argininosuccinate synthase
   ATP + L-aspartate + L-citrulline <=> (N(omega)-L-arginino)succinic acid + AMP + pyrophosphate + H+  (cytoplasm)
   Genes: YALIUNK2

483. argininosuccinate lyase
   (N(omega)-L-arginino)succinic acid <=> fumarate + L-arginine  (cytoplasm)
   Genes: YALI0D26367g

484. fumarase
   fumarate + H2O <=> (S)-malate  (cytoplasm)
   Genes: YALI0C06776g

485. Fumarate dependent DHORD
   (S)-dihydroorotate + fumarate => orotate + succinate  (cytoplasm)
   Genes: YALI0D18920g

486. arginase
   L-arginine + H2O => ornithine + urea  (cytoplasm)
   Genes: YALI0E07535g

487. ornithine decarboxylase
   H+ + ornithine => CO2 + putrescine  (cytoplasm)
   Genes: YALI0B11330g

488. allantoate amidinohydrolase
   allantoate + H2O <=> urea + ureidoglycolic acid  (cytoplasm)
   Genes: YALI0D18337g

489. urea carboxylase
   ATP + bicarbonate + urea <=> ADP + H+ + phosphate + urea-1-carboxylic acid  (cytoplasm)
   Genes: YALI0E35156g

490. allophanate hydrolase
   3 H+ + urea-1-carboxylic acid + H2O => 2 ammonium + 2 CO2  (cytoplasm)
   Genes: YALI0E35156g

491. ureidoglycolate hydrolase
   2 H+ + ureidoglycolic acid + H2O <=> 2 ammonium + CO2 + glyoxylate  (cytoplasm)
   Genes: YALI0F06710g

492. malate synthase
   acetyl-CoA + glyoxylate + H2O => (S)-malate + CoA + H+  (cytoplasm)
   Genes: YALI0E15708g

493. CTP synthase (glutamine)
   ATP + L-glutamine + UTP + H2O => ADP + CTP + 2 H+ + L-glutamate + phosphate  (cytoplasm)
   Genes: YALI0B05368g

494. choline phosphate cytididyltransferase
   choline phosphate + CTP + H+ => CDP-choline + pyrophosphate  (cytoplasm)
   Genes: YALI0D18271g

495. dolichol kinase
   CTP + dolichol => CDP + dolichyl phosphate + H+  (cytoplasm)
   Genes: YALI0E18942g

496. cytidylate kinase (CMP)
   ATP + CMP <=> ADP + CDP  (cytoplasm)

497. nucleoside diphosphate kinase
   ATP + CDP <=> ADP + CTP  (cytoplasm)
   Genes: YALI0F09229g

498. mevalonate kinase (ctp)
   (R)-mevalonate + CTP => (R)-5-phosphomevalonic acid + CDP + H+  (cytoplasm)
   Genes: YALI0B16038g

499. phosphomevalonate kinase
   (R)-5-phosphomevalonic acid + ATP => (R)-5-diphosphomevalonic acid + ADP  (cytoplasm)
   Genes: YALI0E06193g

500. mevalonate pyrophoshate decarboxylase
   (R)-5-diphosphomevalonic acid + ATP => ADP + CO2 + isopentenyl diphosphate + phosphate  (cytoplasm)
   Genes: YALI0F05632g

501. dimethylallyltranstransferase
   isopentenyl diphosphate + prenyl diphosphate => pyrophosphate + geranyl diphosphate  (cytoplasm)
   Genes: YALI0E05753g

502. geranyltranstransferase
   geranyl diphosphate + isopentenyl diphosphate => 2-trans,6-trans-farnesyl diphosphate + pyrophosphate  (cytoplasm)
   Genes: YALI0E05753g

503. farnesyltranstransferase
   2-trans,6-trans-farnesyl diphosphate + isopentenyl diphosphate => 2-trans,6-trans,10-trans-geranylgeranyl diphosphate + pyrophosphate  (cytoplasm)
   Genes: YALI0D17050g

504. geranylgeranyltranstransferase
   2-trans,6-trans,10-trans-geranylgeranyl diphosphate + isopentenyl diphosphate => pyrophosphate + pentaprenyl diphosphate  (cytoplasm)

505. squalene synthase
   2 2-trans,6-trans-farnesyl diphosphate + H+ + NADPH => 2 pyrophosphate + NADP(+) + squalene  (cytoplasm)
   Genes: YALI0A10076g

506. isopentenyl-diphosphate D-isomerase
   isopentenyl diphosphate <=> prenyl diphosphate  (cytoplasm)
   Genes: YALI0F04015g

507. mevalonate kinase (UTP)
   (R)-mevalonate + UTP <=> (R)-5-phosphomevalonic acid + H+ + UDP  (cytoplasm)
   Genes: YALI0B16038g

508. phosphoethanolamine cytidyltransferase
   CTP + H+ + O-phosphoethanolamine => CDP-ethanolamine + pyrophosphate  (cytoplasm)
   Genes: YALI0C06303g

509. choline/ethanolaminephosphotransferase
   CDP-ethanolamine + diglyceride <=> CMP + H+ + phosphatidylethanolamine  (cytoplasm)
   Genes: YALI0C10989g

510. glutaminase
   L-glutamine + H2O => ammonium + L-glutamate  (cytoplasm)

511. glutamate-5-semialdehyde dehydrogenase
   H+ + L-gamma-glutamyl phosphate + NADH => L-glutamic 5-semialdehyde + NAD + phosphate  (cytoplasm)
   Genes: YALI0E30481g

512. isa short-chain fatty acid
   octanoate => short-chain fatty acid  (cytoplasm)

513. triacylglycerol lipase
   diglyceride + short-chain fatty acid <=> triglyceride  (cytoplasm)
   Genes: YALI0E31515g

514. isa fatty acid
   short-chain fatty acid => fatty acid  (cytoplasm)

515. fatty acyl-CoA synthase (n-C8:0CoA), lumped reaction
   acetyl-CoA + 9 H+ + 3 malonyl-CoA + 6 NADPH => 3 CO2 + 3 CoA + 6 NADP(+) + octanoyl-CoA + 3 H2O  (cytoplasm)
   Genes: YALI0E23185g and YALI0B15059g and YALI0C11407g and YALI0B19382g

516. fatty acyl-CoA synthase (n-C10:0CoA)
   3 H+ + malonyl-CoA + 2 NADPH + octanoyl-CoA => CO2 + CoA + decanoyl-CoA + 2 NADP(+) + H2O  (cytoplasm)
   Genes: YALI0E23185g and YALI0B15059g and YALI0C11407g and YALI0B19382g

517. fatty-acyl-CoA synthase (n-C12:0CoA)
   decanoyl-CoA + 3 H+ + malonyl-CoA + 2 NADPH => CO2 + CoA + lauroyl-CoA + 2 NADP(+) + H2O  (cytoplasm)
   Genes: YALI0E23185g and YALI0B15059g and YALI0C11407g and YALI0B19382g

518. fatty-acyl-CoA synthase (n-C14:0CoA)
   3 H+ + lauroyl-CoA + malonyl-CoA + 2 NADPH => CO2 + CoA + myristoyl-CoA + 2 NADP(+) + H2O  (cytoplasm)
   Genes: YALI0E23185g and YALI0B15059g and YALI0C11407g and YALI0B19382g

519. fatty-acid--CoA ligase (tetradecanoate)
   ATP + CoA + myristate <=> AMP + pyrophosphate + myristoyl-CoA  (cytoplasm)
   Genes: YALI0D17864g

520. fatty-acyl-CoA synthase (n-C16:0CoA)
   3 H+ + malonyl-CoA + myristoyl-CoA + 2 NADPH => CO2 + CoA + 2 NADP(+) + palmitoyl-CoA + H2O  (cytoplasm)
   Genes: YALI0E23185g and YALI0B15059g and YALI0C11407g and YALI0B19382g

521. fatty-acid--CoA ligase (hexadecanoate)
   ATP + CoA + palmitate <=> AMP + pyrophosphate + palmitoyl-CoA  (cytoplasm)
   Genes: YALI0D17864g

522. fatty-acyl-CoA synthase (n-C18:0CoA)
   3 H+ + malonyl-CoA + 2 NADPH + palmitoyl-CoA => CO2 + CoA + 2 NADP(+) + stearoyl-CoA + H2O  (cytoplasm)
   Genes: YALI0E23185g and YALI0B15059g and YALI0C11407g and YALI0B19382g

523. fatty-acid--CoA ligase (octadecanoate)
   ATP + CoA + stearate <=> AMP + pyrophosphate + stearoyl-CoA  (cytoplasm)
   Genes: YALI0D17864g

524. stearoyl-CoA desaturase (n-C18:0CoA -> n-C18:1CoA)
   H+ + NADPH + oxygen + stearoyl-CoA => NADP(+) + oleoyl-CoA + 2 H2O  (cytoplasm)
   Genes: YALI0C05951g

525. fatty-acid--CoA ligase (octadecenoate)
   ATP + CoA + oleate <=> AMP + pyrophosphate + oleoyl-CoA  (cytoplasm)
   Genes: YALI0D17864g

526. Oleoyl-CoA desaturase (n-C18:1CoA -> n-C18:2CoA)
   H+ + NADPH + oleoyl-CoA + oxygen => NADP(+) + octadec-9-ynoyl-CoA + 2 H2O  (cytoplasm)

527. fatty-acid--CoA ligase (octadecynoate)
   ATP + CoA + linoleic acid <=> AMP + pyrophosphate + octadec-9-ynoyl-CoA  (cytoplasm)
   Genes: YALI0D17864g

528. palmitoyl transferase
   palmitoyl-CoA + protein with dicysteine at C-terminal <=> CoA + palmitoylated protein  (cytoplasm)
   Genes: YALI0E21780g

529. palmitoyl transferase for SNarE YAL014C
   palmitoyl-CoA + SYN8 <=> palmitoylated YAL014C  (cytoplasm)
   Genes: YALI0B01606g and YALI0E17875g

530. palmitoyl transferase for SNarE YAL030W
   palmitoyl-CoA + SNC1 <=> palmitoylated YAL030W  (cytoplasm)
   Genes: YALI0B01606g and (YALI0A03113g or YALI0B04026g or YALI0E00594g)